Pathway: GMP biosynthesis
Organism: Mycobacterium tuberculosis (strain ATCC 25177 / H37Ra)

Class: Purine metabolism

Sub-pathway: GMP from XMP (L-Gln route)
Step 1 of 1: GMP synthase [glutamine-hydrolyzing], gene guaA (MRA_3436), UniProt A5U871, EC 6.3.5.2
  XMP + L-glutamine + ATP + H2O = GMP + L-glutamate + AMP + diphosphate + 2 H(+) [RHEA:11680]
  Function: Catalyzes the synthesis of GMP from XMP.
  Evidence for the pathway: by sequence model
